# Palmitoleic acid
Organism: Homo sapiens

Receptors in cell-cell communication lists:
FFAR4 (Free fatty acid receptor 4): listed by MetaLinksDB; metabolite binding; score 911
FZD1 (Frizzled-1): listed by MetaLinksDB; metabolite binding; score 608
FZD10 (Frizzled-10): listed by MetaLinksDB; metabolite binding; score 608
FZD2 (Frizzled-2): listed by MetaLinksDB; metabolite binding; score 608
FZD3 (Frizzled-3): listed by MetaLinksDB; metabolite binding; score 608
FZD4 (Frizzled-4): listed by MetaLinksDB; metabolite binding; score 608
FZD5 (Frizzled-5): listed by MetaLinksDB; metabolite binding; score 742
FZD6 (Frizzled-6): listed by MetaLinksDB; metabolite binding; score 637
FZD7 (Frizzled-7): listed by MetaLinksDB; metabolite binding; score 608
FZD8 (Frizzled-8): listed by MetaLinksDB; metabolite binding; score 742
FZD9 (Frizzled-9): listed by MetaLinksDB; metabolite binding; score 608
SLC27A2 (Long-chain fatty acid transport protein 2): listed by MEBOCOST; metabolite transporter
SMO (Protein smoothened): listed by MetaLinksDB; metabolite binding; score 499